Regulation of miRNAs in NHL
Role of microRNAs on therapy resistance in Non-Hodgkin’s lymphoma. Rong-Li Zheng, et al. Int J Clin Exp Med. 2014;7(11):3818-3832. PMC4276148, Figure 1

Regulation of miRNAs in NHL. Dysregulation of miRNAs affect different cell signaling pathways by targeting specific genes, leading to cell cycle progression or anti-apoptosis and cell resistance to chemo- and radiotherapy. (Made by Pathway Builder Tool).

Automatic matches of the figure's words to Homo sapiens gene names (unchecked): MYC, PTEN, PXDN, CCND1, SIRT1, XIAP, MIR650
